MNXR119438: 2-keto-5-phosphono-3-cis-pentanoate aminotransferase

Reaction: L-2-amino-5-phosphono-3-cis-pentenoate + a 2-oxo acid = 2-keto-5-phospho-3-cis-pentenoate + an L-alpha-amino acid
Not balanced or not checked.
Compounds:
- L-2-amino-5-phosphono-3-cis-pentenoate (MNXM147494; metacycM:CPD-16790), C5H9NO5P, charge -1, SMILES [NH3+][C@@H](/C=C\CP(=O)([O-])O)C(=O)[O-]
- a 2-oxo acid (named as in the source reaction)
- 2-keto-5-phospho-3-cis-pentenoate (MNXM147730; metacycM:CPD-16793), C5H5O6P, charge -2, SMILES O=C([O-])C(=O)/C=C\CP(=O)([O-])O
- an L-alpha-amino acid (MNXM381; chebi:59869), C2H4NO2*, charge 0, SMILES [*][C@H]([NH3+])C(=O)[O-]
EC numbers: 2.6.1

The same reaction in each source database:
- MetaCyc RXN-15547 (2-keto-5-phosphono-3-cis-pentanoate aminotransferase): 2-keto-5-phospho-3-cis-pentenoate + an L-amino acid => L-2-amino-5-phosphono-3-cis-pentenoate + a 2-oxo carboxylate
